Lsm5: innate immunity interactions
Curated in InnateDB. Organism: Mus musculus.

- Eed interacts with Lsm5 (physical association). coimmunoprecipitation, stem cell, embryo, PMID 24457600; affinity chromatography technology, PMID 24457600